DNTTIP2-PPARG complex
Homo sapiens, CORUM

Synonyms: ERBP-PPARG complex
Functions: nucleus
Drugs: Using GST-pulldown experiments, it was shown that rosiglitazone (BRL49653) enhances the formation of the DNTTIP2-PPARG complex (PMID: 15047147).
Cell line: in vitro
Purification: gst pull down
Reference: PMID 15047147

Subunits (2):
- DNTTIP2 (deoxynucleotidyltransferase terminal interacting protein 2): Deoxynucleotidyltransferase terminal-interacting protein 2
- PPARG (peroxisome proliferator activated receptor gamma): Peroxisome proliferator-activated receptor gamma
